Pathway figure: Ingenuity pathway analysis of the top-ranked network
Paper: Exploring the abomasal lymph node transcriptome for genes associated with resistance to the sheep nematode Teladorsagia circumcincta. Anton Gossner, et al. Vet Res. 2013;44(1):68-68. PMC3751673, F3
Possible Homo sapiens genes, matched automatically to the figure's text: IL17RB, CRLF2, NFIL3, CCR4, IL13RA2, CCL22, CD1B, KMO, CD1A, CCL23, CTNNAL1, CD200R1

Caption: Ingenuity pathway analysis of the top-ranked network. The top- ranked network is “Humoral Immune Response, Protein Synthesis, Inflammatory Response” with a P-score of 48 based on Ingenuity Pathway Knowledge Base. Analysis used differentially-expressed genes from the Affymetrix Gene Array with ≥ 1.5 fold change, p-values of ≤ 0.05 and a FDR of 0.15. The shape of the nodes indicates the major function of the protein expressed by that gene. Red coloured nodes (genes) are up-regulated and the density relates to expression levels. Uncoloured nodes represent genes not identified as differentially-expressed in the current study. A solid line indicates direct evident and a dashed line indirect evidence of interaction. The arrow head show the direction of interaction.
